Coenzyme A biosynthesis in Saccharolobus islandicus (strain L.S.2.15 / Lassen #1) (Sulfolobus islandicus)

Class: Cofactor biosynthesis

Member: GTP-dependent dephospho-CoA kinase, gene LS215_1816, UniProt C3MQZ9, EC 2.7.1.237
  3'-dephospho-CoA + GTP = GDP + CoA + H(+) [RHEA:61156]
  Evidence for the pathway: by sequence model
Member: 3-methyl-2-oxobutanoate hydroxymethyltransferase, gene panB (LS215_0222), UniProt C3MK79, EC 2.1.2.11
  (6R)-5,10-methylene-5,6,7,8-tetrahydrofolate + 3-methyl-2-oxobutanoate + H2O = 2-dehydropantoate + (6S)-5,6,7,8-tetrahydrofolate [RHEA:11824]
  Cofactors: Mg(2+)
  Location: Cytoplasm
  Evidence for the pathway: by sequence model
